MNXR171247: reaction in the MetaNetX namespace

Reaction: GDP + H(+) + 2-O-(beta-D-mannosyl)-bis(myo-inositol) 1,3'-phosphate = GDP-alpha-D-mannose + bis(myo-inositol) 1,3'-phosphate
Mass and charge balanced.
Compounds:
- GDP (MNXM1103285; chebi:58189), C10H12N5O11P2, charge -3, SMILES NC1=NC2=C(N=CN2[C@@H]2O[C@H](COP(=O)([O-])OP(=O)([O-])[O-])[C@@H](O)[C@H]2O)C(=O)N1
- H(+) (MNXM1; mnx:PROTON), H, charge 1, SMILES [H+]
- 2-O-(beta-D-mannosyl)-bis(myo-inositol) 1,3'-phosphate (MNXM746901; chebi:142888), C18H32O19P, charge -1, SMILES O=P([O-])(O[C@@H]1[C@H](O)[C@H](O)[C@@H](O)[C@H](O)[C@H]1O)O[C@@H]1[C@@H](O)[C@H](O)[C@@H](O)[C@H](O)[C@@H]1O[C@H]1O[C@H](CO)[C@@H](O)[C@H](O)[C@@H]1O
- GDP-alpha-D-mannose (MNXM1104188; chebi:57527), C16H23N5O16P2, charge -2, SMILES NC1=NC2=C(N=CN2[C@@H]2O[C@H](COP(=O)([O-])OP(=O)([O-])O[C@H]3O[C@H](CO)[C@@H](O)[C@H](O)[C@@H]3O)[C@@H](O)[C@H]2O)C(=O)N1
- bis(myo-inositol) 1,3'-phosphate (MNXM18842; chebi:142886), C12H22O14P, charge -1, SMILES O=P([O-])(O[C@@H]1[C@H](O)[C@H](O)[C@@H](O)[C@H](O)[C@H]1O)O[C@@H]1[C@@H](O)[C@H](O)[C@@H](O)[C@H](O)[C@@H]1O

The same reaction in each source database:
- MetaCyc RXN-19965: GDP-alpha-D-mannose + bis(1L-myo-inositol)-1,3'-phosphate => 2-O-(beta-D-mannosyl)-bis(myo-inositol) 1,3'-phosphate + GDP + H+
- Rhea 59080: bis(myo-inositol) 1,3'-phosphate + GDP-alpha-D-mannose = 2-O-(beta-D-mannosyl)-bis(myo-inositol) 1,3'-phosphate + GDP + H(+)
